Magellanine
KEGG compound C09886

## Properties
- Formula: C17H25NO2
- Exact mass: 275.1885
- Mol weight: 275.39

## Cross-references
- CAS: 61273-75-4
- PubChem: 12072
- KNApSAcK: C00001949
- NIKKAJI: J18.335K
